A KEGG ortholog group

[Functional classification]
* KEGG Orthology (KO) > Brite Hierarchies > Viral protein families > Viral proteins
* Enzymes > 2. Transferases > 2.7  Transferring phosphorus-containing groups > 2.7.7  Nucleotidyltransferases > 2.7.7.7  DNA-directed DNA polymerase
* Viral proteins > dsDNA viruses > Iridoviridae

Name of this ortholog: Iridoviridae putative DNA polymerase
KEGG ortholog K26367
Symbol: FV3-060R
EC: 2.7.7.7

[Cross-references]
* GO: 0003887

[References]
* Tan WG et al. Comparative genomic analyses of frog virus 3, type species of the genus Ranavirus (family Iridoviridae). Virology 323:70-84 (2004) doi:10.1016/j.virol.2004.02.019
